Adiponectin properties on healthy skeletal muscle
Adiponectin and Its Mimics on Skeletal Muscle: Insulin Sensitizers, Fat Burners, Exercise Mimickers, Muscling Pills … or Everything Together?. Michel Abou-Samra, et al. Int J Mol Sci. 2020 Apr;21(7):2620. PMC7178193, F2

Adiponectin properties on healthy skeletal muscle. This figure summarizes the main metabolic effects of ApN, while specifically highlighting a central crosstalk between ApN-AdipoR1-AMPK and insulin pathways. Briefly, binding of ApN to AdipoR1 will recruit LKB1 and increase calcium influx, both required to fully activate AMPK-SIRT1-PGC-1α axis. Then, AMPK signaling will repress the activity of NF-κB and decrease muscle inflammation. It will also increase, via PGC-1α, mitochondrial biogenesis and function and favors an oxidative myofiber phenotype, while markedly decreasing oxidative stress. In addition, this pathway will limit and reduce lipid deposition via direct action, through inhibition of ACC, or indirect one, through activation of PPARα and its target genes (CPT1 and ACO). Eventually, decrease in muscle oxidative stress and lipid content, as well as inhibition of p70S6K1, will significantly reduce insulin resistance. Finally, ApN could also boost insulin sensitivity and glucose uptake by promoting IRS1 binding to insulin receptor and by activating p38MAPK, respectively. Pointed head black arrows indicate activation or induction, while blunt head red arrows indicate inhibition. Dashed and blurred circle represents removal of the indicated residue. Boxes with processes in green represent net beneficial effects of ApN, while boxes with processes in red represent metabolic dysfunctions counteracted by ApN. ApN, adiponectin. TF, transcription factors. Created with BioRender.com.

Possible Homo sapiens genes, matched automatically to the figure's text: ADIPOR1, APPL1, IRS1, PPARA, TF
